Organism: Staphylococcus haemolyticus (strain JCSC1435)

Sub-pathway: deamido-NAD(+) from nicotinate D-ribonucleotide
Step 1 of 1: Probable nicotinate-nucleotide adenylyltransferase, gene nadD (SH1321), UniProt Q4L6U5, EC 2.7.7.18
  nicotinate beta-D-ribonucleotide + ATP + H(+) = deamido-NAD(+) + diphosphate [RHEA:22860]
  Evidence for the pathway: by sequence model

Sub-pathway: NAD(+) from deamido-NAD(+) (ammonia route)
Step 1 of 1: NH(3)-dependent NAD(+) synthetase, gene nadE (SH1040), UniProt Q4L7M6, EC 6.3.1.5
  deamido-NAD(+) + NH4(+) + ATP = AMP + diphosphate + NAD(+) + H(+) [RHEA:21188]
  Evidence for the pathway: by sequence model

Pathway: NAD(+) biosynthesis (cofactor biosynthesis) in Staphylococcus haemolyticus (strain JCSC1435).
